MNXR204913: reaction in the MetaNetX namespace

Reaction: gamma-butyrobetaine [side 1] + H(+) [side 1] + ADP [side 1] + phosphate [side 1] = gamma-butyrobetaine [side 2] + ATP [side 1] + H2O [side 1]
Mass and charge balanced. Transport between compartments.
Compounds:
- gamma-butyrobetaine (MNXM1582481; vmhM:gbbtn)
- H(+) (MNXM1; mnx:PROTON), H, charge 1, SMILES [H+]
- ADP (MNXM40333; chebi:456216), C10H12N5O10P2, charge -3, SMILES NC1=NC=NC2=C1N=CN2[C@@H]1O[C@H](COP(=O)([O-])OP(=O)([O-])[O-])[C@@H](O)[C@H]1O
- phosphate (MNXM9; chebi:43474), HO4P, charge -2, SMILES [H]OP(=O)([O-])[O-]
- ATP (MNXM3; chebi:30616), C10H12N5O13P3, charge -4, SMILES NC1=NC=NC2=C1N=CN2[C@@H]1O[C@H](COP(=O)([O-])OP(=O)([O-])OP(=O)([O-])[O-])[C@@H](O)[C@H]1O
- H2O (WATER; mnx:WATER), H2O, charge 0, SMILES [H]O[H]

The same reaction in each source database:
- VMH GBBTNabc: Water [cytosol] + ATP [cytosol] + gamma-butyrobetaine [extracellular] => h [cytosol] + ADP [cytosol] + hydrogenphosphate [cytosol] + gamma-butyrobetaine [cytosol]
- VMH GBBTNabcpp: Water [cytosol] + ATP [cytosol] + gamma-butyrobetaine [periplasm] => h [cytosol] + ADP [cytosol] + hydrogenphosphate [cytosol] + gamma-butyrobetaine [cytosol]
